C1a-C1b:*-C1a:C1b-C1b
KEGG reaction class RC03458 (atom-type changes at the reaction centre, the different atoms and the matched atoms)

## Substrate-product pairs
- 8,12-Diethyl-3-vinylbacteriochlorophyllide d / 12-Ethyl-8-propyl-3-vinylbacteriochlorophyllide d

## Reactions
- 8,12-Diethyl-3-vinylbacteriochlorophyllide d + S-Adenosyl-L-methionine <=> 12-Ethyl-8-propyl-3-vinylbacteriochlorophyllide d + S-Adenosyl-L-homocysteine (R11508)

## Pathways
- Porphyrin metabolism (rn00860)
- Biosynthesis of secondary metabolites (rn01110)

## Orthologs
- bacteriochlorophyllide d C-8(2)-methyltransferase [EC:2.1.1.332] (K13601)
